Simultaneous determination of tryptophan, 5-hydroxytryptophan, tryptamine, serotonin, and 5-HIAA in small volumes of mouse serum using UHPLC-ED
Simultaneous determination of tryptophan, 5-hydroxytryptophan, tryptamine, serotonin, and 5-HIAA in small volumes of mouse serum using UHPLC-ED. Anthony Gallegos, et al. MethodsX. 2022;9:101624. PMC8810555, F1

The metabolic pathway for serotonin in mammals.
